HOXC9 (homeobox C9)
Homo sapiens, OmniPath curated transcription factor targets

Targets, with the resources that list them (1):
- HOXB8 (homeobox B8): CollecTRI, DoRothEA, TRRUST; PMID 18534812
